methoxy-meroacid-2-mycolate (cpd16961) in ModelSEED biochemistry

formula C85H167O4, charge -1, mass 1251.0

Formed in:
- H2O + carboxy hexacosanoyl-CoA + methoxy-meroacyl-AMP-2 <=> CoA + CO2 + AMP + methoxy-meroacid-2-mycolate (rxn13512)
Consumed in:
- methoxy-meroacid-2-mycolate <=> mycolate compounds (all) (rxn13502)
- H+ + methoxy-meroacid-2-mycolate + Polyprenyl-mannose <=> H2O + methoxy-meroacid-2-mycolate-ppm (rxn13525)